Curated chemical-gene interactions, Comparative Toxicogenomics Database
Organism: Homo sapiens

The compound results in decreased expression of protein:
- AKT1, OCLN, SLC2A1, SLC2A3 (PMID 35065085)
- BCL2 (PMID 34318539)

The compound results in increased expression of protein:
- BAX, TXNIP (PMID 34318539)

The compound results in increased expression of protein modified form:
- AKT1 (PMID 35065085)

The compound results in increased cleavage of protein:
- CASP3 (PMID 34318539)

The compound results in decreased expression of mRNA:
- MIR106B (PMID 34318539)

The compound results in increased expression of mRNA:
- TXNIP (PMID 34318539)

Interactions in context:
- oxyphylla A inhibits the reaction [APP protein results in increased abundance of the compound] (PMID 35024177)
- Estradiol inhibits the reaction [the compound results in increased expression of BAX protein] (PMID 34318539)
- TXNIP protein inhibits the reaction [Estradiol inhibits the reaction [the compound results in increased expression of BAX protein]] (PMID 34318539)
- Estradiol inhibits the reaction [the compound results in decreased expression of BCL2 protein] (PMID 34318539)
- TXNIP protein inhibits the reaction [Estradiol inhibits the reaction [the compound results in decreased expression of BCL2 protein]] (PMID 34318539)
- Estradiol inhibits the reaction [the compound results in increased cleavage of CASP3 protein] (PMID 34318539)
- TXNIP protein inhibits the reaction [Estradiol inhibits the reaction [the compound results in increased cleavage of CASP3 protein]] (PMID 34318539)
- [the compound binds to MAPT protein] which results in decreased abundance of Tryptophan (PMID 39172838)
- [the compound binds to MAPT protein] which results in increased abundance of Kynurenine (PMID 39172838)
- PF-06840003 inhibits the reaction [[the compound binds to MAPT protein] which results in decreased abundance of Tryptophan] (PMID 39172838)
- PF-06840003 inhibits the reaction [[the compound binds to MAPT protein] which results in increased abundance of Kynurenine] (PMID 39172838)
- Estradiol inhibits the reaction [the compound results in decreased expression of MIR106B mRNA] (PMID 34318539)
- Estradiol inhibits the reaction [the compound results in increased expression of TXNIP mRNA] (PMID 34318539)
- Estradiol inhibits the reaction [the compound results in increased expression of TXNIP protein] (PMID 34318539)

Effects on cell and tissue processes:
- the compound results in increased apoptotic process, in Neurons, Cell Line, Tumor (PMID 34318539)
- Estradiol inhibits the reaction [the compound results in increased apoptotic process], in Neurons, Cell Line, Tumor (PMID 34318539)
- TXNIP protein inhibits the reaction [Estradiol inhibits the reaction [the compound results in increased apoptotic process]], in Neurons, Cell Line, Tumor (PMID 34318539)
- the compound results in decreased cell population proliferation, in Neurons, Cell Line, Tumor (PMID 34318539)
- Estradiol inhibits the reaction [the compound results in decreased cell population proliferation], in Neurons, Cell Line, Tumor (PMID 34318539)
- TXNIP protein inhibits the reaction [Estradiol inhibits the reaction [the compound results in decreased cell population proliferation]], in Neurons, Cell Line, Tumor (PMID 34318539)
- the compound results in decreased cellular metabolic process, in Neurons, Cell Line, Tumor (PMID 34318539)
- Estradiol inhibits the reaction [the compound results in decreased cellular metabolic process], in Neurons, Cell Line, Tumor (PMID 34318539)
- TXNIP protein inhibits the reaction [Estradiol inhibits the reaction [the compound results in decreased cellular metabolic process]], in Neurons, Cell Line, Tumor (PMID 34318539)
- the compound results in decreased epithelial structure maintenance, in Induced Pluripotent Stem Cells, Brain, Microvessels, Endothelial Cells (PMID 35065085)
- [the compound results in decreased epithelial structure maintenance] which results in increased transepithelial transport, in Induced Pluripotent Stem Cells, Brain, Microvessels, Endothelial Cells (PMID 35065085)
- the compound results in increased negative regulation of glucose import, in Induced Pluripotent Stem Cells, Brain, Microvessels, Endothelial Cells (PMID 35065085)
- AM 251 inhibits the reaction [Cannabidiol inhibits the reaction [the compound results in decreased neuron projection development]], in Cell Line, Tumor, Neurites (PMID 33817834)
- the compound results in decreased neuron projection development, in Cell Line, Tumor, Neurites (PMID 33817834)
- Cannabidiol inhibits the reaction [the compound results in decreased neuron projection development], in Cell Line, Tumor, Neurites (PMID 33817834)
- the compound results in increased positive regulation of protein homooligomerization, in Induced Pluripotent Stem Cells, Brain, Microvessels, Endothelial Cells (PMID 35065085)
- the compound results in increased positive regulation of reactive oxygen species biosynthetic process, in Induced Pluripotent Stem Cells, Brain, Microvessels, Endothelial Cells (PMID 35065085)
- the compound affects regulation of cell population proliferation, in Induced Pluripotent Stem Cells, Brain, Microvessels, Endothelial Cells (PMID 35065085)
- the compound affects regulation of cellular carbohydrate catabolic process, in Induced Pluripotent Stem Cells, Brain, Microvessels, Endothelial Cells (PMID 35065085)

Compound: amyloid beta-protein (1-42) (MeSH C075222)
